Subunit: THYN1
Organism: Homo sapiens

Complexes listed under this subunit:
1. THYN1 x2 [PDB; PDB:5j3e, PDB:3eop]